Type: protein
Organism: Homo sapiens

Targets:
- [this protein] destabilizes PRKCB by polyubiquitination. PMID 17893151
- [this protein] destabilizes PRKCE by polyubiquitination. PMID 17893151
- [this protein] up-regulates the activity of CGAS by ubiquitination. PMID 29760876

Regulator: TRIM41
Identifier: Q8WV44
Protein name: E3 ubiquitin-protein ligase TRIM41